Reactions and enzymes of one metabolic pathway
1. UDP-alpha-D-glucose + quercetin = UDP + quercetin 7-O-beta-D-glucoside
   enzyme: o-dihydroxycoumarin 7-O-glucosyltransferase (EC 2.4.1.104); coniferyl-alcohol glucosyltransferase (EC 2.4.1.111) [Arabidopsis thaliana UGT72E2, UGT72E3]; isoflavone 7-O-glucosyltransferase (EC 2.4.1.170) [Homo sapiens UGT3A1, UGT3A2; Mus musculus Ugt3a1, Ugt3a2]; flavanone 7-O-beta-glucosyltransferase (EC 2.4.1.185) [Homo sapiens UGT3A2; Mus musculus Ugt3a2]; flavonol 7-O-beta-glucosyltransferase (EC 2.4.1.237) [Arabidopsis thaliana UGT71C1, UGT71C4, UGT73B2, UGT74F1, UGT76E12, UGT89B1]; phlorizin synthase (EC 2.4.1.357); flavone 7-O-beta-glucosyltransferase (EC 2.4.1.81)
   note: flavonol 7-O-beta-glucosyltransferase; natural substrates
   ids: KEGG R06810; MetaCyc RXN-8264; BRENDA BS321963,BS445926
2. UDP-alpha-D-glucose + quercetin-3-O-beta-D-glucoside = quercetin-3-gentiobioside + UDP
   enzyme:  (EC 2.4.1)
   note: natural substrates
   ids: MetaCyc RXN-13797
3. UDP-alpha-D-glucose + quercetin-3-O-beta-D-glucoside = quercetin 3,5-O-diglucoside + UDP
   enzyme:  (EC 2.4.1)
   note: natural substrates
   ids: MetaCyc RXN-8265
4. UDP-alpha-D-glucose + quercetin 3-O-rhamnoside = quercetin 3-O-rhamnoside-7-O-glucoside + UDP
   enzyme:  (EC 2.4.1)
   note: natural substrates
   ids: MetaCyc RXN-8268
5. UDPglucose + quercetin = UDP + quercetin 3-O-glucoside
   enzyme: anthocyanidin 3-O-glucosyltransferase (EC 2.4.1.115); cinnamate beta-D-glucosyltransferase (EC 2.4.1.177) [Arabidopsis thaliana UGT84A1, UGT84A3, UGT84A4]; flavanone 7-O-beta-glucosyltransferase (EC 2.4.1.185) [Homo sapiens UGT3A2; Mus musculus Ugt3a2]; phenol beta-glucosyltransferase (EC 2.4.1.35); phlorizin synthase (EC 2.4.1.357); NDP-glycosyltransferase (EC 2.4.1.384) [Bacillus subtilis subsp. subtilis str. 168 yjiC]; flavonol 3-O-glucosyltransferase (EC 2.4.1.91) [Arabidopsis thaliana UGT71B1, UGT71C1, UGT71C4, UGT71D1, UGT73B3, UGT73B4, UGT73B5, UGT78D2, UGT76E12, UGT89B1]
   note: flavonol 3-O-glucosyltransferase; natural substrates
   ids: KEGG R02158; MetaCyc RXN1F-462; SABIO-RK 13061; BRENDA BS323087,BS445961
6. UDP-L-rhamnose + quercetin = quercetin-3-O-rhamnoside + UDP
   enzyme:  (EC 2.4.1); flavonol-3-O-glucoside L-rhamnosyltransferase (EC 2.4.1.159)
   note: natural substrates
   ids: MetaCyc RXN-8267; BRENDA BS378173
7. UDP-glucose + isoquercitrin = UDP + isoquercitrin 7-O-beta-D-glucoside
   enzyme:  (EC 2.4.1); flavonol 7-O-beta-glucosyltransferase (EC 2.4.1.237) [Arabidopsis thaliana UGT71C1, UGT71C4, UGT73B2, UGT74F1, UGT76E12, UGT89B1]
   note: natural substrates
   ids: MetaCyc RXN-8271; BRENDA BS374834
8. UDP-glucose + quercetin 3-O-beta-D-glucoside = UDP + quercetin 3-O-beta-D-glucosyl-(1-2)-beta-D-glucoside
   enzyme: flavonol-3-O-glucoside glucosyltransferase (EC 2.4.1.239); anthocyanidin 3-O-glucoside 2''-O-glucosyltransferase (EC 2.4.1.297)
   note: flavonol-3-O-glucoside glucosyltransferase; natural substrates
   ids: KEGG R06812; MetaCyc RXN-14000; BRENDA BS374864,BS435925
9. UDP-beta-L-rhamnose + quercetin-3-O-beta-D-glucoside = quercetin-3-O-glucoside-7-O-rhamnoside + UDP
   enzyme:  (EC 2.4.1)
   note: natural substrates
   ids: MetaCyc RXNQT-4161
10. UDP-beta-L-rhamnose + quercetin 3-O-beta-D-glucosyl-(1->2)-beta-D-glucoside = quercetin 3-O-glucosyl-(1->2)-glucoside-7-O-rhamnoside + UDP + H+
   enzyme:  (EC 2.4.1)
   note: natural substrates
   ids: MetaCyc RXN-14011
11. UDP-beta-L-rhamnose + quercetin-3-gentiobioside = quercetin 3-O-gentiobioside-7-O-rhamnoside + UDP + H+
   enzyme:  (EC 2.4.1)
   note: natural substrates
   ids: MetaCyc RXN-14012
12. UDP-beta-L-rhamnose + quercetin 3-O-rhamnoside = quercetin-3,7-O-dirhamnoside + UDP + H+
   enzyme:  (EC 2.4.1)
   note: natural substrates
   ids: MetaCyc RXNQT-4162
Gene names in square brackets are Swiss-Prot proteins with that EC number.

Pathway: quercetin glycoside biosynthesis (Arabidopsis) (MetaCyc pathway; reactions matched in BKMS-react)